Ortholog: Orthoherpesviridae tegument protein
KEGG ortholog K21532
Symbol: BNRF1

Functional classification
* KEGG Orthology (KO) > Brite Hierarchies > Viral protein families > Viral proteins
* Viral proteins > dsDNA viruses > Epstein-Barr virus (Human herpesvirus 4)

References
* Feederle R et al. Epstein-Barr virus BNRF1 protein allows efficient transfer from the endosomal compartment to the nucleus of primary B lymphocytes. J Virol 80:9435-43 (2006) doi:10.1128/JVI.00473-06
* Tsai K et al. EBV tegument protein BNRF1 disrupts DAXX-ATRX to activate viral early gene transcription. PLoS Pathog 7:e1002376 (2011) doi:10.1371/journal.ppat.1002376
